MNXR199393: reaction in the MetaNetX namespace

Reaction: acetyl-CoA + a [Co(I) corrinoid Fe-S protein] + 2 an oxidized ferredoxin [iron-sulfur] cluster + H2O = CO2 + 2 a reduced ferredoxin [iron-sulfur] cluster + H(+) + CoA + a [methyl-Co(III) corrinoid Fe-S protein]
Mass and charge balanced.
Compounds:
- acetyl-CoA (MNXM1104266; chebi:57288), C23H34N7O17P3S, charge -4, SMILES CC(=O)SCCNC(=O)CCNC(=O)[C@H](O)C(C)(C)COP(=O)([O-])OP(=O)([O-])OC[C@H]1O[C@@H](N2C=NC3=C2N=CN=C3N)[C@H](O)[C@@H]1OP(=O)([O-])[O-]
- a [Co(I) corrinoid Fe-S protein] (MNXM147400; metacycM:CoI-Corrinoid-Fe-S-proteins), C67H95CoN16O16P*2, charge 1, SMILES [*]N[C@@H](CC1=CNC=[NH+]1)C([*])=O.COC1=CC=C2C(=C1)[NH+]=CN2[C@H]1O[C@H](CO)[C@@H](OP(=O)([O-])O[C@H](C)CNC(=O)CC[C@@]2(C)C3=C(C)C4=[N+]5C(=CC6=[N+]7C(=C(C)C8=[N+]9[C@@](C)([C@@H]([C@@H]2CC(N)=O)N3[Co-3]579)[C@@](C)(CC(N)=O)[C@@H]8CCC(N)=O)[C@@](C)(CC(N)=O)[C@@H]6CCC(N)=O)C(C)(C)[C@@H]4CCC(N)=O)[C@H]1O
- an oxidized ferredoxin [iron-sulfur] cluster (MNXM178; metacycM:Oxidized-ferredoxins), Fe2S2*8, charge 2, SMILES [*][*][Fe+3]1([*][*])[S-2][Fe+3]([*][*])([*][*])[S-2]1
- H2O (WATER; mnx:WATER), H2O, charge 0, SMILES [H]O[H]
- CO2 (MNXM13; chebi:16526), CO2, charge 0, SMILES O=C=O
- a reduced ferredoxin [iron-sulfur] cluster (MNXM169; metacycM:Reduced-ferredoxins), Fe2S2*8, charge 1, SMILES [*][*][Fe+2]1([*][*])[S-2][Fe+3]([*][*])([*][*])[S-2]1
- H(+) (MNXM1; mnx:PROTON), H, charge 1, SMILES [H+]
- CoA (MNXM727276; chebi:57287), C21H32N7O16P3S, charge -4, SMILES CC(C)(COP(=O)([O-])OP(=O)([O-])OC[C@H]1O[C@@H](N2C=NC3=C2N=CN=C3N)[C@H](O)[C@@H]1OP(=O)([O-])[O-])[C@@H](O)C(=O)NCCC(=O)NCCS
- a [methyl-Co(III) corrinoid Fe-S protein] (MNXM8875; metacycM:Methylated-corrinoid-Fe-S-Proteins), C68H98CoN16O16P*2, charge 2, SMILES [*]N[C@@H](CC1=CNC=[NH+]1)C([*])=O.COC1=CC=C2C(=C1)[NH+]=CN2[C@H]1O[C@H](CO)[C@@H](OP(=O)([O-])O[C@H](C)CNC(=O)CC[C@@]2(C)C3=C(C)C4=[N+]5C(=CC6=[N+]7C(=C(C)C8=[N+]9[C@@](C)([C@@H]([C@@H]2CC(N)=O)N3[Co-2]579C)[C@@](C)(CC(N)=O)[C@@H]8CCC(N)=O)[C@@](C)(CC(N)=O)[C@@H]6CCC(N)=O)C(C)(C)[C@@H]4CCC(N)=O)[C@H]1O
EC numbers: 2.3.3.M5

The same reaction in each source database:
- MetaCyc RXN-22569: acetyl-CoA + a [Co(I) corrinoid Fe-S protein] + H2O + 2 an oxidized ferredoxin [iron-sulfur] cluster <=> CO2 + a [methyl-Co(III) corrinoid Fe-S protein] + coenzyme A + 2 a reduced ferredoxin [iron-sulfur] cluster + H+
